Reaction: ATP(4-) (CHEBI:30616) + long-chain fatty acid anion (CHEBI:57560) + coenzyme A(4-) (CHEBI:57287) => adenosine 5'-monophosphate(2-) (CHEBI:456215) + long-chain fatty acyl-CoA(4-) (CHEBI:83139) + diphosphate(3-) (CHEBI:33019)

Catalytic residues:
- Trp444 (Trp444 in PDB 1v25 chain A, CATH 3.30.300.310): electrostatic stabiliser, hydrogen bond donor
- Lys439 (Lys439 in PDB 1v25 chain A, CATH 3.30.300.310): electrostatic stabiliser, hydrogen bond donor
- Thr184 (Thr184 in PDB 1v25 chain A, CATH 3.40.50.12780): metal ligand
- Glu328 (Glu328 in PDB 1v25 chain A, CATH 3.40.50.12780): metal ligand

Mechanism proposal 1 (rating 3 of 3): Trp 444 hydrogen bonds to the alpha-phosphorus atom, making the alpha-phosphorus electron deficient, and a better electrophile. This is helped by the electrostatic interaction of Mg(II). The carbonyl oxygen of the fatty acid nucleophilically attacks the alpha-phosphorus atom, forming a negatively charged, penta-coordinated intermediate. This intermediate is stabilised through interactions between the O1A atom of the substrate and the indole ring of Trp 444. As the intermediate collapses, the scissile P-O bond is broken, resulting in a fatty-acyl-AMP, and a pyrophosphate leaving group. Lys 439 hydrogen bonds to the carbonyl oxygen atom of the fatty-acyl-AMP, and the O1A atom of the alpha-phosphorus, generating an electron deficient carbonyl carbon, making it more electrophilic. The S atom of CoA nucleophilically attacks the fatty-acyl-AMP carbonyl carbon, breaking the C-O ester bond. This forms the fatty-acyl-CoA product, and a negatively charged AMP, which is stabilised by Lys 439.
Step 1. The carboxylate of the long chain carboxylate acts as a nucleophile and attacks the alpha-phosphate of ATP in an addition reaction to form a pentavalent phosphate intermediate. Mg(II), Trp444 and Lys439 stabilise the intermediates formed.
Step 2. The pentavalent phosphate intermediate breaks down in a conjugate base elimination, liberating pyrophosphate. Mg(II), Trp444 and Lys439 stabilise the intermediates formed.
Step 3. CoA (probably activated by the phosphate group) acts as a nucleophile which attacks the carbonyl group of the intermediate complex in a substitution reaction, liberating AMP. Mg(II), Trp444 and Lys439 stabilise the intermediates formed.
Chemical components: bimolecular nucleophilic addition, unimolecular elimination by the conjugate base, proton transfer, bimolecular nucleophilic substitution
References: (PMID:15145952); (PMID:18375835)

The enzyme is long-chain-fatty-acid-CoA ligase (EC 6.2.1.3), M-CSA entry 198. Reference protein: TTHA0604 (Q5SKN9) of Thermus thermophilus (strain ATCC 27634 / DSM 579 / HB8).
Long chain fatty acid coenzyme-A synthetase (LC-FACS) participates in the first reaction step of long chain fatty acid degradation. These enzymes act on a wide range of long-chain saturated and unsaturated fatty acids, but the enzymes from different tissues and species show some variation in specificity. For example, the liver enzyme acts on acids from C6 to C20, that from brain shows high activity up to C24, and the enzyme from Thermus thermophilus acts on C12 to C22 fatty acids. LC-FACS catalyses the conversion of long chain fatty acids into fatty-acyl-CoA, creating AMP and pyrophosphate as bi-products. LC-FACS is responsible for physiological regulation of cellular functions, as well as fatty acid degradation.
